Regulated entity: Immunoglobulin mu heavy chain
Type: protein
Organism: Homo sapiens
Identifier: P0DOX6
Protein name: Immunoglobulin mu heavy chain

Curated causal relations that act on it:
ARID3A (AT-rich interactive domain-containing protein 3A) increases the expression of Immunoglobulin mu heavy chain by transcriptional regulation.
  Evidence (PMID 16738337; Homo sapiens, B-lymphocyte): In this work, we show that TFII-I directly interacts with human Bright through amino acids in Bright's protein interaction domain and that specific tyrosine residues of TFII-I are essential for Bright-induced activity of an immunoglobulin reporter gene. Moreover, inhibition of TFII-I function in a B-cell line resulted in decreased heavy-chain transcript levels.  Figure 3 shows that both anti-Bright and anti-TFII-I precipitated the bf150 Bright binding site from the B-cell line but not from a T-cell line that contains but does not express the V1 gene.